RCH2NH2 (cpd11660) in ModelSEED biochemistry

formula CH5NR, charge 1, mass 31.0; SMILES *C[NH3+]

Synonyms: Primary amine; an aralkylamine

KEGG C00375; ChEBI 88332

Consumed in:
- H2O + O2 + RCH2NH2 <=> NH3 + H2O2 + RCHO (rxn06056, EC 1.4.3.21, 1.4.3.4)
- H2O + A + RCH2NH2 <=> NH3 + AH2 + RCHO (rxn06057, EC 1.4.99.4)
- H2O + RCH2NH2 + 2 Oxidized azurin <=> NH3 + 2 H+ + RCHO + 2 Reduced azurin (rxn52511)